Pathway figure: Illustration of the virus and TLR3 activated signaling pathways, and the points at which the Nipah virus V and W proteins are predicted to exert their inhibitory activity
Paper: Nuclear Localization of the Nipah Virus W Protein Allows for Inhibition of both Virus- and Toll-Like Receptor 3-Triggered Signaling Pathways. Megan L. Shaw, et al. J Virol. 2005 May;79(10):6078-6088. PMC1091709, F8
Automatic matches of the figure's words to Homo sapiens gene names (unchecked): TLR3, TBK1, IKBKE

Caption: Illustration of the virus and TLR3 activated signaling pathways, and the points at which the Nipah virus V and W proteins are predicted to exert their inhibitory activity. Stimulation of TLR3 by dsRNA activates a signaling cascade that is mediated by the adapter, TRIF, and results in activation of the kinase TBK-1. TBK-1 phosphorylates the transcription factor, IRF3, leading to activation of IRF3-responsive promoters. The Nipah virus W protein targets a nuclear component of this signaling pathway that results in the loss of phosphorylated IRF3. Virus infection also results in the activation of IRF3-responsive promoters, and the nuclear portion of this pathway is probably shared with that of the TLR3 pathway, so the W protein is also able to inhibit virus-activated signaling. The upstream signaling events in the virus pathway are distinct from those in the TLR3 pathway in that signaling is mediated predominantly by IKKɛ (thick arrow), although a minor contribution of TBK-1 cannot be excluded (broken arrow). The Nipah virus V protein is only able to prevent gene activation in response to IKKɛ and therefore is restricted to blocking the virus pathway, presumably downstream of IKKɛ.
